Organism: Plasmodium falciparum 3D7
Source: Malaria Parasite Metabolic Pathways (MPMP)

Roles in the map and the genes that fill them:
- CenPA: PF3D7_1333700 (histone H3-like centromeric protein CSE4)
- CHD1 (EC 3.6.4.12): PF3D7_1023900 (SNF2 helicase, putative chromodomain-helicase-DNA-binding protein 1 homolog, putative)
- conserved: PF3D7_0212100 (conserved Plasmodium protein, unknown function)
- EELM2: PF3D7_1141800 (EELM2 domain-containing protein, putative)
- ISWI (EC 3.6.4.12): PF3D7_0624600 (iswi chromatin-remodeling complex atpase)
- LSD1 (EC 1.14.11.27): PF3D7_1211600 (lysine-specific histone demethylase 1, putative)
- NAPS: PF3D7_0919000 (nucleosome assembly protein)
- Nup100: PF3D7_0905100 (nucleoporin NUP221, putative)
- SET10 (EC 2.1.1.43): PF3D7_1221000 (histone-lysine N-methyltransferase, H3 lysine-4 specific)
- SET2 (EC 2.1.1.43): PF3D7_1322100 (set domain-containing protein 2)
- SET3 (EC 2.1.1.43): PF3D7_0827800 (SET domain protein, putative)
- SET4 (EC 2.1.1.43): PF3D7_0910000 (histone-lysine n-methyltransferase set4)
- SET6 (EC 2.1.1.43): PF3D7_1355300 (histone-lysine N-methyltransferase, putative)

Pathway name: Nuclear architecture

Category: Physiology > Other organelles
